Pathway: fatty acid biosynthesis
Organism: Campylobacter lari (strain RM2100 / D67 / ATCC BAA-1060)

Class: Lipid metabolism

Member: Acyl carrier protein, gene acpP (Cla_0285), UniProt B9KF13
  Location: Cytoplasm
  Function: Carrier of the growing fatty acid chain in fatty acid biosynthesis.
  Evidence for the pathway: by sequence model
